Homologous recombination
KEGG reference pathway map03440
Class: Genetic Information Processing > Replication and repair

Homologous recombination (HR) is essential for the accurate repair of DNA double-strand breaks (DSBs), potentially lethal lesions. HR takes place in the late S-G2 phase of the cell cycle and involves the generation of a single-stranded region of DNA, followed by strand invasion, formation of a Holliday junction, DNA synthesis using the intact strand as a template, branch migration and resolution. It is investigated that RecA/Rad51 family proteins play a central role. The breast cancer susceptibility protein Brca2 and the RecQ helicase BLM (Bloom syndrome mutated) are tumor suppressors that maintain genome integrity, at least in part, through HR.

Interactions and regulation:
Key: -> activation, -| inhibition, => induced expression, =| repressed expression, --- binding, -+- dissociation, ..> indirect effect, -/- lost interaction, ... state change.
ATM phosphorylates BRCA1
BRCA1 --- BRIP1; BARD1; RBBP8; PALB2; FAM175A
BRCA1 is linked to BRCA2 and SHFM1 (relation type not given)
RBBP8 --- MRE11
BRIP1 --- TOPBP1
BRCA2 --- SHFM1
PALB2 --- BRCA2
RAD50 --- MRE11; RBBP8
RAD50 is linked to NBN (relation type not given)
BABAM --- BRE; BRCC3; FAM175A
BABAM is linked to UIMC1 (relation type not given)
SYCP3 -| BRCA2

Orthologs on the map:
polyribonucleotide nucleotidyltransferase (pnp, PNPT1, K00962) [EC 2.7.7.8]: human PNPT1; E. coli pnp
crossover junction endodeoxyribonuclease RuvC (ruvC, K01159) [EC 3.1.21.10]: E. coli ruvC
DNA replication protein (dnaD, K02086)
cyclin-dependent kinase 1 (CDK1, CDC2, K02087) [EC 2.7.11.22, 2.7.11.23]: human CDK1
cyclin-dependent kinase 2 (CDK2, K02206) [EC 2.7.11.22]: human CDK2
DNA replication licensing factor MCM5 (MCM5, CDC46, K02209) [EC 5.6.2.3]: human MCM5; budding yeast MCM5
DNA replication licensing factor MCM7 (MCM7, CDC47, K02210) [EC 5.6.2.3]: human MCM7; budding yeast MCM7
DNA replication licensing factor MCM4 (MCM4, CDC54, K02212) [EC 5.6.2.3]: human MCM4; budding yeast MCM4
serine/threonine-protein kinase CHEK1 (CHEK1, K02216) [EC 2.7.11.1]: human CHEK1; budding yeast CHK1
replicative DNA helicase (dnaB, K02314) [EC 5.6.2.3]: E. coli dnaB
DNA replication protein DnaC (dnaC, K02315): E. coli dnaC
DNA primase (dnaG, K02316) [EC 2.7.7.101]: E. coli dnaG
DNA replication protein DnaT (dnaT, K02317): E. coli dnaT
DNA polymerase delta subunit 1 (POLD1, K02327) [EC 2.7.7.7]: human POLD1; budding yeast POL3
DNA polymerase delta subunit 2 (POLD2, K02328): human POLD2; budding yeast POL31
DNA polymerase I (polA, K02335) [EC 2.7.7.7]: E. coli polA
DNA polymerase III subunit alpha (dnaE, K02337) [EC 2.7.7.7]: E. coli dnaE
DNA polymerase III subunit beta (dnaN, K02338) [EC 2.7.7.7]: E. coli dnaN
DNA polymerase III subunit chi (holC, K02339) [EC 2.7.7.7]: E. coli holC
DNA polymerase III subunit delta (holA, K02340) [EC 2.7.7.7]: E. coli holA
DNA polymerase III subunit delta' (holB, K02341) [EC 2.7.7.7]: E. coli holB
DNA polymerase III subunit epsilon (dnaQ, K02342) [EC 2.7.7.7]: E. coli dnaQ
DNA polymerase III subunit gamma/tau (dnaX, K02343) [EC 2.7.7.7]: E. coli dnaX
DNA polymerase III subunit psi (holD, K02344) [EC 2.7.7.7]: E. coli holD
DNA polymerase III subunit theta (holE, K02345) [EC 2.7.7.7]: E. coli holE
DNA replication licensing factor MCM2 (MCM2, K02540) [EC 5.6.2.3]: human MCM2; budding yeast MCM2
DNA replication licensing factor MCM3 (MCM3, K02541) [EC 5.6.2.3]: human MCM3; budding yeast MCM3
DNA replication licensing factor MCM6 (MCM6, K02542) [EC 5.6.2.3]: human MCM6; budding yeast MCM6
primosomal replication protein N (priB, K02686): E. coli priB
cell cycle checkpoint protein (HRAD1, RAD17, K02830) [EC 3.1.11.2]: human RAD1; budding yeast RAD17
single-strand DNA-binding protein (ssb, K03111): human SSBP1; E. coli ssb
DNA topoisomerase III (TOP3, K03165) [EC 5.6.2.1]: human TOP3A, TOP3B; budding yeast TOP3
DNA topoisomerase III (topB, K03169) [EC 5.6.2.1]: E. coli topB
replication initiation and membrane attachment protein (dnaB, K03346)
DNA polymerase delta subunit 3 (POLD3, K03504): human POLD3; budding yeast POL32
DNA polymerase delta subunit 4 (POLD4, K03505): human POLD4
DNA repair protein SbcC/Rad50 (sbcC, rad50, K03546): E. coli sbcC
DNA repair protein SbcD/Mre11 (sbcD, mre11, K03547): E. coli sbcD
holliday junction DNA helicase RuvA (ruvA, K03550): E. coli ruvA
holliday junction DNA helicase RuvB (ruvB, K03551) [EC 5.6.2.4]: E. coli ruvB
recombination protein RecA (recA, K03553): E. coli recA
regulatory protein (recX, K03565): E. coli recX
exodeoxyribonuclease V alpha subunit (recD, K03581) [EC 3.1.11.5]: E. coli recD
exodeoxyribonuclease V beta subunit (recB, K03582) [EC 3.1.11.5]: E. coli recB
exodeoxyribonuclease V gamma subunit (recC, K03583) [EC 3.1.11.5]: E. coli recC
DNA repair protein RecO (recombination protein O) (recO, K03584): E. coli recO
DNA replication and repair protein RecF (recF, K03629): E. coli recF
DNA repair protein RecN (Recombination protein N) (recN, K03631): E. coli recN
ATP-dependent DNA helicase RecQ (recQ, K03654) [EC 5.6.2.4]: E. coli recQ
ATP-dependent DNA helicase RecG (recG, K03655) [EC 5.6.2.4]: E. coli recG
ATP-dependent DNA helicase UvrD/PcrA/SRS2 (uvrD, pcrA, K03657) [EC 5.6.2.4]: budding yeast SRS2; E. coli uvrD
recombination protein U (recU, K03700)
DNA polymerase III subunit alpha, Gram-positive type (polC, K03763) [EC 2.7.7.7]
primosomal protein N' (replication factor Y) (superfamily II helicase) (priA, K04066) [EC 5.6.2.4]: E. coli priA
primosomal replication protein N'' (priC, K04067): E. coli priC
tumor protein p53 (TP53, P53, K04451): human TP53
DNA repair protein RAD51 (RAD51, K04482): human RAD51; budding yeast RAD51
serine-protein kinase ATM (ATM, TEL1, K04728) [EC 2.7.11.1]: human ATM; budding yeast TEL1
recombination protein RecR (recR, K06187): E. coli recR
serine/threonine-protein kinase ATR (ATR, K06640) [EC 2.7.11.1]: human ATR
serine/threonine-protein kinase CHEK2 (CHEK2, K06641) [EC 2.7.11.1]: human CHEK2; budding yeast DUN1
cell cycle checkpoint protein (HRAD17, RAD24, K06662): human RAD17; budding yeast RAD24
single-stranded-DNA-specific exonuclease (recJ, K07462) [EC 3.1.-.-]: E. coli recJ
replication factor A1 (RFA1, RPA1, K07466): human RPA1; budding yeast RFA1
DNA mismatch repair protein MLH1 (MLH1, K08734): human MLH1; budding yeast MLH1
DNA mismatch repair protein MSH6 (MSH6, K08737): human MSH6; budding yeast MSH6
breast cancer 2 susceptibility protein (BRCA2, FANCD1, K08775): human BRCA2
crossover junction endonuclease MUS81 (MUS81, K08991) [EC 3.1.22.-]: human MUS81; budding yeast MUS81
structure-specific endonuclease subunit SLX4 (BTB/POZ domain-containing protein 12) (BTBD12, SLX4, K10484): human SLX4
ubiquitin-conjugating enzyme E2 N (UBE2N, BLU, K10580) [EC 2.3.2.23]: human UBE2NL, UBE2N; budding yeast UBC13
E3 ubiquitin-protein ligase HERC2 (HERC2, K10595) [EC 2.3.2.26]: human HERC2
breast cancer type 1 susceptibility protein (BRCA1, K10605) [EC 2.3.2.27]: human BRCA1
E3 ubiquitin-protein ligase RAD18 (RAD18, K10627) [EC 2.3.2.27]: human RAD18; budding yeast RAD18
E3 ubiquitin-protein ligase RNF8 (RNF8, K10667) [EC 2.3.2.27]: human RNF8
BRCA1-associated RING domain protein 1 (BARD1, K10683): human BARD1
ubiquitin-conjugating enzyme E2 variant (UBE2V, K10704): human UBE2V1P16, UBE2V1, UBE2V2; budding yeast MMS2
topoisomerase (DNA) II binding protein 1 (TOPBP1, K10728): human TOPBP1
ATP-dependent DNA helicase Q4 (RECQL4, K10730) [EC 5.6.2.4]: human RECQL4
replication factor A2 (RFA2, RPA2, K10739): human RPA2; budding yeast RFA2
replication factor A3 (RPA3, K10740): human RPA3
replication factor A4 (RPA4, K10741): human RPA4
DNA replication ATP-dependent helicase/nuclease Dna2 (DNA2, K10742) [EC 5.6.2.3, 3.1.-.-]: human DNA2; budding yeast DNA2
exonuclease 1 (EXO1, K10746) [EC 3.1.-.-]: human EXO1; budding yeast EXO1
DNA ligase 1 (LIG1, K10747) [EC 6.5.1.1, 6.5.1.6, 6.5.1.7]: human LIG1; budding yeast CDC9
double-strand break repair protein MRE11 (MRE11, K10865): human MRE11; budding yeast MRE11
DNA repair protein RAD50 (RAD50, K10866) [EC 3.6.-.-]: human RAD50; budding yeast RAD50
nibrin (NBN, NBS1, K10867): human NBN
DNA repair protein XRS2 (XRS2, K10868): budding yeast XRS2
RAD51-like protein 1 (RAD51L1, RAD51B, K10869): human RAD51B
RAD51-like protein 2 (RAD51L2, RAD51C, K10870): human RAD51C
RAD51-like protein 3 (RAD51L3, RAD51D, K10871): human RAD51D
DNA repair and recombination protein RAD52 (RAD52, K10873): human RAD52; budding yeast RAD52
DNA repair and recombination protein RAD54 and RAD54-like protein (RAD54L, RAD54, K10875) [EC 5.6.2.-]: human RAD54L; budding yeast RAD54
DNA repair and recombination protein RAD54B (RAD54B, K10877) [EC 5.6.2.-]: human RAD54B; budding yeast RDH54
DNA-repair protein XRCC2 (XRCC2, K10879): human XRCC2
DNA-repair protein XRCC3 (XRCC3, K10880): human XRCC3
26 proteasome complex subunit DSS1 (SHFM1, DSS1, K10881): human SEM1; budding yeast SEM1
crossover junction endonuclease EME1 (EME1, MMS4, K10882) [EC 3.1.22.-]: human EME1; budding yeast MMS4
fanconi anemia group M protein (FANCM, K10896): human FANCM
partner and localizer of BRCA2 (PALB2, FANCN, K10897): human PALB2
werner syndrome ATP-dependent helicase (WRN, RECQL2, K10900) [EC 5.6.2.4]: human WRN
bloom syndrome protein (BLM, RECQL3, K10901) [EC 5.6.2.4]: human BLM; budding yeast SGS1
ATP-dependent DNA helicase Q5 (RECQL5, K10902) [EC 5.6.2.4]: human RECQL5
HUS1 checkpoint protein (HUS1, K10903): human HUS1
ATR interacting protein (ATRIP, K10905): human ATRIP
DNA repair protein RAD55 (RAD55, K10957): budding yeast RAD55
DNA repair protein RAD57 (RAD57, K10958): budding yeast RAD57
DNA repair protein RAD59 (RAD59, K10959): budding yeast RAD59
RecQ-mediated genome instability protein 1 (RMI1, BRAP75, K10990): human RMI1
cell cycle checkpoint control protein RAD9A (RAD9A, K10994) [EC 3.1.11.2]: human RAD9A
regulator of telomere elongation helicase 1 (RTEL1, K11136) [EC 5.6.2.3]: human RTEL1
primosomal protein DnaI (dnaI, K11144)
histone H2A (H2A, K11251): human H2AL3, H2AC1, H2AC8, H2AC7, H2AX, H2AZ1, H2AC21, H2AB2, H2AB1, MACROH2A2, H2AJ, H2AC19, H2AC13, H2AC15, H2AC14, H2AC16, H2AC6, H2AC4, H2AC17, H2AC18, H2AC20, H2AB3, H2AC12, H2AC11, H2AC25, H2AZ2, MACROH2A1; budding yeast HTA2, HTA1, HTZ1
sister chromatid cohesion protein PDS5 (PDS5, K11267): human PDS5B, PDS5A; budding yeast PDS5
histone H1/5 (H1_5, K11275): human H1-0, H1-2, H1-3, H1-4, H1-5, H1-6, H1-1, H1-10; budding yeast HHO1
BRCA1/BRCA2-containing complex subunit 3 (BRCC3, BRCC36, K11864) [EC 3.4.19.-]: human BRCC3
BRCA1-A complex subunit BRE (BRE, BRCC45, K12173): human BABAM2
ribonuclease HI / DNA polymerase III subunit epsilon (rnhA-dnaQ, K14159) [EC 3.1.26.4, 2.7.7.7]
ATP-dependent DNA helicase MPH1 (MPH1, K14635) [EC 5.6.2.4]: budding yeast MPH1
structure-specific endonuclease subunit SLX1 (SLX1, K15078) [EC 3.6.1.-]: human 101060729, 130134321, SLX1A, SLX1B; budding yeast SLX1
structure-specific endonuclease subunit SLX4 (SLX4, K15079): budding yeast SLX4
ATP-dependent DNA helicase PIF1 (PIF1, K15255) [EC 5.6.2.3]: human PIF1; budding yeast RRM3, PIF1
holliday junction resolvase GEN1/YEN1 (GEN1, YEN1, K15338) [EC 3.1.-.-]: human GEN1; budding yeast YEN1
fanconi anemia group J protein (BRIP1, BACH1, K15362) [EC 5.6.2.3]: human BRIP1
RecQ-mediated genome instability protein 1 (NCE4, RMI1, K15364): budding yeast RMI1
RecQ-mediated genome instability protein 2 (RMI2, K15365): human RMI2
E3 SUMO-protein ligase PIAS4 (PIAS4, K16065) [EC 2.3.2.27]: human PIAS4
ATP-dependent helicase/nuclease subunit A (addA, K16898) [EC 5.6.2.4, 3.1.-.-]
ATP-dependent helicase/nuclease subunit B (addB, K16899) [EC 5.6.2.4, 3.1.-.-]
synaptonemal complex protein 3 (SYCP3, K19528): human SYCP3
DNA endonuclease RBBP8 (RBBP8, CTIP, K20773) [EC 3.1.-.-]: human RBBP8
BRCA1-A complex subunit Abraxas (FAM175A, ABRA1, K20774): human ABRAXAS1
BRCA1-A complex subunit RAP80 (UIMC1, RAP80, K20775): human UIMC1
BRISC and BRCA1-A complex member 1 (BABAM, NBA1, K20776): human BABAM1
E3 ubiquitin-protein ligase RNF168 (RNF168, K20779) [EC 2.3.2.31]: human RNF168
mediator of DNA damage checkpoint protein 1 (MDC1, K20780): human MDC1
tumor suppressor p53-binding protein 1 (TP53BP1, P202, K20915): human TP53BP1
E3 SUMO-protein ligase NSE2 (NSMCE2, NSE2, K22756) [EC 2.3.2.-]: human NSMCE2; budding yeast MMS21
fidgetin-like protein 1 (FIGNL1, K22766) [EC 5.6.2.-]: human FIGNL1; budding yeast SAP1
structural maintenance of chromosomes protein 5 (SMC5, K22803): human SMC5; budding yeast SMC5
structural maintenance of chromosomes protein 6 (SMC6, K22804): human SMC6; budding yeast SMC6
DNA repair-scaffolding protein (SPIDR, K22806): human SPIDR
non-structural maintenance of chromosomes element 1 (NSMCE1, NSE1, K22817) [EC 2.3.2.27]: human NSMCE1; budding yeast NSE1
non-structural maintenance of chromosomes element 3 (NSMCE3, NSE3, K22823): human NSMCE3; budding yeast NSE3
non-structural maintenance of chromosomes element 4 (NSMCE4, NSE4, K22825): human NSMCE4A; budding yeast NSE4
zinc finger SWIM domain-containing protein 7 (ZSWIM7, SWS1, K25770): human ZSWIM7
ATPase SWSAP1 (SWSAP1, K25771): human SWSAP1
SMC5-SMC6 complex localization factor protein 1 (SLF1, K26126): human SLF1
SMC5-SMC6 complex localization factor protein 2 (SLF2, K26127): human SLF2
suppressor of hydroxyurea sensitivity protein 1 (SHU1, K29177)
suppressor of hydroxyurea sensitivity protein 2 (SHU2, K29178)
chromosome segregation in meiosis protein 2 (CSM2, K29180)
platinum sensitivity protein 3 (PSY3, K29183)
DNA endonuclease SAE2 (SAE2, COM1, K29248) [EC 3.1.-.-]
lethal(3)malignant brain tumor-like protein 2 (L3MBTL2, K29250)

Network elements (human):
Double-strand break signaling (N01439)
DNA end resection and RPA loading (N01446)
Double Holliday junction dissolution (N01447)
Synthesis-dependent strand annealing (N01449)
ATR signaling (N01451)
Homologous recombination (N01452)
RAD51 -dsDNA destabilization (N01539)

Cross-references:
GO: 0000724

References:
Maloisel L et al. DNA polymerase delta is preferentially recruited during homologous recombination to promote heteroduplex DNA extension. Mol Cell Biol 28:1373-82 (2008) doi:10.1128/MCB.01651-07
Haruta-Takahashi N and Iwasaki H. [Recombination mediators] Seikagaku 79:449-53 (2007)
Ouyang KJ et al. Homologous recombination and maintenance of genome integrity: Cancer and aging through the prism of human RecQ helicases. Mech Ageing Dev 129:425-40 (2008) doi:10.1016/j.mad.2008.03.003
Kawabata M et al. Role of recA/RAD51 family proteins in mammals. Acta Med Okayama 59:1-9 (2005) doi:10.18926/AMO/31987
Prado F et al. Mitotic recombination in Saccharomyces cerevisiae. Curr Genet 42:185-98 (2003) doi:10.1007/s00294-002-0346-3
Heyer WD et al. Rad54: the Swiss Army knife of homologous recombination? Nucleic Acids Res 34:4115-25 (2006) doi:10.1093/nar/gkl481
Michel B et al. Recombination proteins and rescue of arrested replication forks. DNA Repair (Amst) 6:967-80 (2007) doi:10.1016/j.dnarep.2007.02.016
PubMed ids linked to this entry: 12589470, 15902993, 16935872, 17395553, 17571595, 18086882, 18430459
